MNXR164141: reaction in the MetaNetX namespace

Reaction: cucurbitadienol (MNXM5105) + a reduced flavin (MNXM728238) + O2 (MNXM735438) = an oxidized flavin (MNXM729100) + 11-hydroxycucurbitadienol (MNXM745666) + H2O (WATER)
Not balanced or not checked.

The same reaction in each source database:
- MetaCyc RXN-18953: cucurbitadienol + a reduced [NADPH-hemoprotein reductase] + dioxygen => 11-hydroxycucurbitadienol + an oxidized [NADPH-hemoprotein reductase] + H2O
